References for The Ankyrin (Ankyrin) Family (TC 8.A.28)

Cunha, S.R., N. Bhasin, and P.J. Mohler. (2007). Targeting and stability of Na/Ca Exchanger 1 in cardiomyocytes requires direct interaction with the membrane adaptor ankyrin-B. J. Biol. Chem. 282: 4875-4883.
Cunha, S.R., S. Le Scouarnec, J.J. Schott, and P.J. Mohler. (2008). Exon organization and novel alternative splicing of the human ANK2 gene: implications for cardiac function and human cardiac disease. J Mol. Cell Cardiol 45: 724-734.
Desmond, P.F., A. Labuza, J. Muriel, M.L. Markwardt, A.E. Mancini, M.A. Rizzo, and R.J. Bloch. (2017). Interactions between Small Ankyrin 1 and Sarcolipin Coordinately Regulate Activity of the Sarco(endo)plasmic Reticulum Ca2+-ATPase (SERCA1). J. Biol. Chem. [Epub: Ahead of Print]
Desmond, P.F., J. Muriel, M.L. Markwardt, M.A. Rizzo, and R.J. Bloch. (2015). Identification of Small Ankyrin 1 as a Novel Sarco(endo)plasmic Reticulum Ca2+-ATPase 1 (SERCA1) Regulatory Protein in Skeletal Muscle. J. Biol. Chem. 290: 27854-27867.
Dulhunty, A.F., L. Wei-LaPierre, M.G. Casarotto, and N.A. Beard. (2016). The Core Skeletal Muscle Ryanodine Receptor Calcium Release Complex. Clin Exp Pharmacol Physiol. [Epub: Ahead of Print]
Eichel, K., T. Uenaka, V. Belapurkar, R. Lu, S. Cheng, J.S. Pak, C.A. Taylor, T.C. Südhof, R. Malenka, M. Wernig, E. Özkan, D. Perrais, and K. Shen. (2022). Endocytosis in the axon initial segment maintains neuronal polarity. Nature 609: 128-135.
El-Dessouky, S.H., M.Y. Issa, M.M. Aboulghar, H.M. Gaafar, A.E. Elarab, M.I. Ateya, H.H. Omar, C. Beetz, and M.S. Zaki. (2020). Prenatal delineation of a distinct lethal fetal syndrome caused by a homozygous truncating KIDINS220 variant. Am J Med Genet A. [Epub: Ahead of Print]
Gergs, U., T. Berndt, J. Buskase, L.R. Jones, U. Kirchhefer, F.U. Müller, K.D. Schlüter, W. Schmitz, and J. Neumann. (2007). On the role of junctin in cardiac Ca2+ handling, contractility, and heart failure. Am. J. Physiol. Heart Circ Physiol 293: H728-734.
Goonasekera, S.A., N.A. Beard, L. Groom, T. Kimura, A.D. Lyfenko, A. Rosenfeld, I. Marty, A.F. Dulhunty, and R.T. Dirksen. (2007). Triadin binding to the C-terminal luminal loop of the ryanodine receptor is important for skeletal muscle excitation contraction coupling. J Gen Physiol 130: 365-378.
Jaudon, F., M. Albini, S. Ferroni, F. Benfenati, and F. Cesca. (2021). A developmental stage- and Kidins220-dependent switch in astrocyte responsiveness to brain-derived neurotrophic factor. J Cell Sci 134:.
Jaudon, F., M. Albini, S. Ferroni, F. Benfenati, and F. Cesca. (2021). A developmental stage- and Kidins220-dependent switch in astrocyte responsiveness to brain-derived neurotrophic factor. J Cell Sci. [Epub: Ahead of Print]
Le Scouarnec, S., N. Bhasin, C. Vieyres, T.J. Hund, S.R. Cunha, O. Koval, C. Marionneau, B. Chen, Y. Wu, S. Demolombe, L.S. Song, H. Le Marec, V. Probst, J.J. Schott, M.E. Anderson, and P.J. Mohler. (2008). Dysfunction in ankyrin-B-dependent ion channel and transporter targeting causes human sinus node disease. Proc. Natl. Acad. Sci. USA 105: 15617-15622.
Li, Z.P., E.P. Burke, J.S. Frank, V. Bennett, and K.D. Philipson. (1993). The cardiac Na+-Ca2+ exchanger binds to the cytoskeletal protein ankyrin. J. Biol. Chem. 268: 11489-11491.
Liao, Y.H., S.M. Hsu, and P.H. Huang. (2007). ARMS depletion facilitates UV irradiation induced apoptotic cell death in melanoma. Cancer Res 67: 11547-11556.
Liu, X., Z. Spicarová, S. Rydholm, J. Li, H. Brismar, and A. Aperia. (2008). Ankyrin B modulates the function of Na,K-ATPase/inositol 1,4,5-trisphosphate receptor signaling microdomain. J. Biol. Chem. 283: 11461-11468.
Lu, H., D.N. Rate, J.T. Song, and J.T. Greenberg. (2003). ACD6, a novel ankyrin protein, is a regulator and an effector of salicylic acid signaling in the Arabidopsis defense response. Plant Cell 15: 2408-2420.
Lu, H., S. Salimian, E. Gamelin, G. Wang, J. Fedorowski, W. LaCourse, and J.T. Greenberg. (2009). Genetic analysis of acd6-1 reveals complex defense networks and leads to identification of novel defense genes in Arabidopsis. Plant J. 58: 401-412.
Lu, H., Y. Liu, and J.T. Greenberg. (2005). Structure-function analysis of the plasma membrane- localized Arabidopsis defense component ACD6. Plant J. 44: 798-809.
Mack, K. and M.J.M. Fischer. (2017). Disrupting sensitization of TRPV4. Neuroscience 352: 1-8. [Epub: Ahead of Print]
Marty, I. (2015). Triadin regulation of the ryanodine receptor complex. J. Physiol. 593: 3261-3266.
Miura, K. and M. Ohta. (2010). SIZ1, a small ubiquitin-related modifier ligase, controls cold signaling through regulation of salicylic acid accumulation. J Plant Physiol. 167: 555-560.
Mohler, P.J., J.J. Schott, A.O. Gramolini, K.W. Dilly, S. Guatimosim, W.H. duBell, L.S. Song, K. Haurogne, F. Kyndt, M.E. Ali, T.B. Rogers, W.J. Lederer, D. Escande, H. Le Marec, and V. Bennett. (2003). Ankyrin-B mutation causes type 4 long-QT cardiac arrhythmia and sudden cardiac death. Nature 421: 634-639.
Mohler, P.J., J.Q. Davis, and V. Bennett. (2005). Ankyrin-B coordinates the Na/K ATPase, Na/Ca exchanger, and InsP3 receptor in a cardiac T-tubule/SR microdomain. PLoS Biol. 3: e423.
Monteiro, P. and G. Feng. (2017). SHANK proteins: roles at the synapse and in autism spectrum disorder. Nat Rev Neurosci 18: 147-157.
Rao, P.V. and R. Maddala. (2016). Ankyrin-B in lens architecture and biomechanics: Just not tethering but more. Bioarchitecture 6: 39-45.
Rossi, D., S. Lorenzini, E. Pierantozzi, F. Van Petegem, D. Osamwonuyi Amadsun, and V. Sorrentino. (2022). Multiple regions within junctin drive its interaction with calsequestrin-1 and its localization to triads in skeletal muscle. J Cell Sci 135:.
Roux-Buisson, N., M. Cacheux, A. Fourest-Lieuvin, J. Fauconnier, J. Brocard, I. Denjoy, P. Durand, P. Guicheney, F. Kyndt, A. Leenhardt, H. Le Marec, V. Lucet, P. Mabo, V. Probst, N. Monnier, P.F. Ray, E. Santoni, P. Trémeaux, A. Lacampagne, J. Fauré, J. Lunardi, and I. Marty. (2012). Absence of triadin, a protein of the calcium release complex, is responsible for cardiac arrhythmia with sudden death in human. Hum Mol Genet 21: 2759-2767.
Sébastien, M., P. Aubin, J. Brocard, J. Brocard, I. Marty, and J. Fauré. (2020). Dynamics of triadin, a muscle-specific triad protein, within sarcoplasmic reticulum subdomains. Mol. Biol. Cell 31: 261-272.
Shcheglovitov, A., O. Shcheglovitova, M. Yazawa, T. Portmann, R. Shu, V. Sebastiano, A. Krawisz, W. Froehlich, J.A. Bernstein, J.F. Hallmayer, and R.E. Dolmetsch. (2013). SHANK3 and IGF1 restore synaptic deficits in neurons from 22q13 deletion syndrome patients. Nature 503: 267-271.
Srikanth, S., M. Jew, K.D. Kim, M.K. Yee, J. Abramson, and Y. Gwack. (2012). Junctate is a Ca2+-sensing structural component of Orai1 and stromal interaction molecule 1 (STIM1). Proc. Natl. Acad. Sci. USA 109: 8682-8687.
Zhang, Z., J. Shrestha, C. Tateda, and J.T. Greenberg. (2014). Salicylic acid signaling controls the maturation and localization of the arabidopsis defense protein ACCELERATED CELL DEATH6. Mol Plant 7: 1365-1383.